Interferon alfa-2b Action Pathway (SMP0126032)

Organism: Homo sapiens
Category: Drug Action

Description:
Interferon alfa-2b, also known as Intron A, is a recombinant human interferon used to treat hepatitis B and C infections. It can also treat genital warts, hairy cell leukemia, follicular lymphoma, malignant melanoma, and AIDs-related Kaposi's sarcoma. Interferon alpha binds to type 1 interferon receptors, called IFNAR1 and IFNAR2c, which upon dimerization activate two Jak tyrosine kinases (Jak1 and Tyk2). These transphosphorylate themselves and phosphorylate the receptors. This receptor complex also phosphorylates STAT3 homodimers. The IFNAR complex phosphorylates STAT5 which binds with Crk-like protein (CRKL). This activates the transcription of gamma-activated sequence (GAS) elements, which activates an inflammatory response and immunoregulation. The main pathway of IFNAR1 and IFNAR2 is through the phosphorylation of STAT1 and STAT2. Together with interferon regulatory factor (IRF9) they form the interferon-stimulated gene factor 3 (ISGF3). The ISGF3 translocates to the nucleus and initiates the transcription of the Interferon-sensitive response element (ISRE). This leads to an antiviral response, immunoregulation, antigen presentation, and checkpoint proteins. The ISRE genes also activate IFN-regulated genes. These along with lipopolysaccharides or foreign pathogens activates interferon Regulatory Factor 7 (IRF7). IRF7 is phosphorylated and bound with nuclear factor kappa B (NFKB). This causes the induction of type 1 INFs, which further activates the pathway. IFNAR1 and IFNAR2 signal through TYK2 and JAK1 to also trigger the activation of the NFKB pathway through phosphorylated STAT3, phosphoinositide 3-kinase (PI3K), protein kinase B (AKT), and TNF receptor-associated factors (TRAFs). They act through IKKa and IKKb to drive NFKB induction of genes associated with survival signals, antigen processing and presentation, and proliferation. This drug is administered as a solution that can be intralesional, intramuscular, intravenous, or subcutaneous.

Proteins:
Interferon gamma (IFNG, P01579); Interferon alpha/beta receptor 1 (IFNAR1, P17181); Interferon alpha/beta receptor 2 (IFNAR2, P48551); Interleukin-10 receptor subunit alpha (IL10RA, Q13651); Interleukin-10 receptor subunit beta (IL10RB, Q08334); NF-kappa-B essential modulator (IKBKG, Q9Y6K9); RAC-beta serine/threonine-protein kinase (AKT2, P31751); Inhibitor of nuclear factor kappa-B kinase subunit beta (IKBKB, O14920)

Genes in the diagram:
IFNGR1, IFNGR2, IL10, STAT3, TRAF1, PDPK1, RS1, IRF7, STAT1, STAT5A, CRKL, IRF9, STAT2, CHUK, NFKB1, JAK1, TYK2, JAK2

Compounds and other labels in the diagram:
Antigen; Lipopolysaccharide; Phosphate; Proliferation

References:
PMID 29126136, PMID 11752352, PMID 7584665, PMID 17016423, PMID 17139284, PMID 9630560, PMID 10688651, PMID 12359225, PMID 19361440, PMID 1848670, PMID 16710414